MNXR119948: reaction in the MetaNetX namespace

Reaction: S-adenosyl-L-homocysteine (MNXM1102167) + Bisdethiobis(methylthio)gliotoxin (MNXM148975) + H(+) (MNXM1) = S-adenosyl-L-methionine (MNXM1363767) + mono(methylsulfanyl)gliotoxin (MNXM148356)
Mass and charge balanced.
EC numbers: 2.1.1

The same reaction in each source database:
- MetaCyc RXN-16212: S-adenosyl-L-methionine + mono(methylsulfanyl)gliotoxin => bis(methylsulfanyl)gliotoxin + S-adenosyl-L-homocysteine + H+
- ModelSEED rxn43336: S-Adenosyl-L-methionine + MmGT = S-Adenosyl-homocysteine + H+ + BmGT
